Organism: Homo sapiens
Source: CollecTRI
Content: signed transcription factor to target gene interactions collected from curated and text-mined resources

Targets with no sign in the literature, counted as activated by default (1):
- NEUROG1 (neurogenin 1): GEREDB; PMID 15731351

Transcription factor: OLIG3 (oligodendrocyte transcription factor 3)
